Amino Acids
Sus scrofa, Comparative Toxicogenomics Database, MeSH D000596

Amino Acids results in increased expression of mRNA:
- SLC1A1 (PMID 26338884)

Amino Acids results in increased expression of protein:
- SLC1A1 (PMID 26338884)

Interactions in context:
- Amino Acids inhibits the reaction [Diquat results in decreased expression of CLDN3 protein] (PMID 26338884)
- Amino Acids inhibits the reaction [Diquat results in decreased expression of CLDN4 protein] (PMID 26338884)
- Amino Acids inhibits the reaction [Diquat results in decreased expression of TJP2 protein] (PMID 26338884)
- Amino Acids inhibits the reaction [Diquat results in decreased expression of TJP3 protein] (PMID 26338884)

Effects on cell and tissue processes:
- Amino Acids inhibits the reaction [Diquat results in increased positive regulation of cell death], in Intestinal Mucosa, Cell Line (PMID 26338884)
- Amino Acids inhibits the reaction [Diquat results in decreased positive regulation of cell population proliferation], in Intestinal Mucosa, Cell Line (PMID 26338884)
- Amino Acids results in increased positive regulation of cell population proliferation, in Intestinal Mucosa, Cell Line (PMID 26338884)
- Amino Acids results in increased positive regulation of intestinal epithelial structure maintenance, in Intestinal Mucosa, Cell Line (PMID 26338884)
- [Amino Acids results in increased positive regulation of intestinal epithelial structure maintenance] which results in decreased transepithelial transport, in Intestinal Mucosa, Cell Line (PMID 26338884)
